Dnah8 (MGI:MGI:107714)
Organism: Mus musculus
Type: Gene Ontology causal activity model

Other statements:
- Dnah8 (located in sperm principal piece (part of sperm)) [direct assay: PMID 16054618]
- Dnah8 (part of outer dynein arm) [match to sequence model: PMID 9373155]